DPEP3
Organism: Homo sapiens
Protein name: Dipeptidase 3

Receptors in cell-cell communication lists:
- CYSLTR1 (Cysteinyl leukotriene receptor 1): listed by OmniPath ligrecextra; PMID 33753496
- CYSLTR2 (Cysteinyl leukotriene receptor 2): listed by OmniPath ligrecextra; PMID 33753496